Glycine biosynthesis in Acidithiobacillus ferrooxidans (strain ATCC 53993 / BNL-5-31) (Leptospirillum ferrooxidans (ATCC 53993))

Class: Amino-acid biosynthesis

Sub-pathway: glycine from L-serine
Step 1 of 1: Serine hydroxymethyltransferase, gene glyA (Lferr_0471), UniProt B5ELV3, EC 2.1.2.1
  (6R)-5,10-methylene-5,6,7,8-tetrahydrofolate + glycine + H2O = (6S)-5,6,7,8-tetrahydrofolate + L-serine [RHEA:15481]
  Cofactors: pyridoxal 5'-phosphate
  Location: Cytoplasm
  Function: Catalyzes the reversible interconversion of serine and glycine with tetrahydrofolate (THF) serving as the one-carbon carrier. This reaction serves as the major source of one-carbon groups required for the biosynthesis of purines, thymidylate, methionine, and other important biomolecules. Also exhibits THF-independent aldolase activity toward beta-hydroxyamino acids, producing glycine and aldehydes, via a retro-aldol mechanism.
  Evidence for the pathway: by sequence model
